# The Non ABC Multidrug Exporter (N-MDE) Family (TC 9.A.1)

Transporter Classification Database family. Class 9: Incompletely Characterized Transport Systems; subclass 9.A: Recognized transporters of unknown biochemical mechanism.

The RalA-binding protein 1, RalBP1 or RLIP76 can activate hydrolysis of GTP bound to RAC1 and CDC42, but not RALA. It mediates ATP-dependent transport of S-(2,4-dinitrophenyl)-glutathione (DNP-SG) and doxorubicin (DOX) and is the major ATP-dependent transporter of glutathione conjugates of electrophiles (GS-E) and DOX in erythrocytes. It can cataylze transport of glutathione conjugates and xenobiotics, and may contribute to multidrug resistance. It serves as a scaffold protein that brings together proteins forming an endocytotic complex during interphase and also with CDC2 to switch off endocytosis. It is not clear that drug transport is mediated by RLIP76 alone. Other proteins might play a role. The proteins in this family show sequence similarity with protein kinases and GTPases/GTP binding proteins.

RalBP1 is identical to the DNP-SG ATPase, a GS-E transporter characterized in erythrocyte membranes (Awasthi et al., 2000). The multidrug resistance-associated protein (MRP1) belonging to the family of the ABC-transporters has also been suggested to be a GS-E transporter in human erythrocytes. Strong expression of RLIP76 is observed in erythrocyte membranes while neither MRP1 nor Pgp were detected in erythrocytes, when the antibodies against MRP1 or Pgp were used (Sharma et al., 2001). In erythrocyte inside-out vesicles coated with antibodies against RLIP76, a dose-dependent inhibition of the ATP-dependent transport of DOX and GS-E, including S-(dinitrophenyl)glutathione (DNP-SG), leukotriene C(4), and the GSH conjugate of 4-hydroxynonenal, was observed with a maximal inhibition of about 70%.

RLIP76 or the Ral binding protein (RalBP-1) was initially proposed as a link between the Ral and Ras pathways. This protein is found ubiquitously from Drosophila to humans (Awasthi et al., 2007). RLIP76 displays inhibitory GTPase activity toward Rho/Rac class G-protein cdc42 which is involved in regulation of cytoskeletal organization, lamellipodia, cell migration and apoptosis via Ras. RLIP76 is also a multispecific transporter of chemotherapeutic agents and glutathione conjugates (GS-E). In human cells RLIP76 accounts for more than two thirds of the transport activity for GS-E and drugs as opposed to the ABC-transporters including MRP1, which account for less than one third of this activity. Evidence is mounting that RLIP76 is a stress-responsive multi-specific, non-ABC transporter which represents an entirely novel link between stress-inducible G-protein signaling, receptor tyrosine-kinase signaling, endocytosis, heat-shock and stress defense pathways, and transport mediated drug-resistance. The expression of RLIP76 is significantly greater in human cancer cells of diverse origin as compared to the non-malignant cells. Inhibition of RLIP76, using antibodies towards a cell surface epitope, or depletion of RLIP76 using either siRNA or anti-sense phosphorothioate oligonucleotides preferentially causes apoptosis in malignant cells. Administration of RLIP76 antibodies, siRNA, or anti-sense oligonucleotides to mice bearing syngeneic B16 mouse melanoma tumors causes rapid and complete regression of tumors.

The reaction believed to be catalyzed by RLIP76 is:

drugs (in) → drugs (out)